UMP-CMP kinase (gene CMPK1, UniProt P30085, HMDBP00003, locus 1p32); also called Cytidine monophosphate kinase, Cytidylate kinase, Deoxycytidylate kinase, UMP/CMP kinase, UMP/CMPK, Uridine monophosphate kinase, Uridine monophosphate/cytidine monophosphate kinase

Organism: Homo sapiens
EC: 2.7.4.14, 2.7.4.6
Location: Nucleus; Cytoplasm
General function: Involved in ATP binding
Specific function: Catalyzes specific phosphoryl transfer from ATP to UMP and CMP.
Domains: ADK (PF00406)

Reactions:
reaction R00158 (experimental data)
reaction R00512 (experimental data)
reaction R01665 (experimental data)

Pathways:
Congenital disorder of glycosylation CDG-IId (SMP00579); Gemcitabine Action Pathway (SMP00446); Gemcitabine Metabolism Pathway (SMP00603); GLUT-1 deficiency syndrome (SMP00580); Lactose Synthesis (SMP00444); Lamivudine Metabolism Pathway (SMP00649); Pyrimidine metabolism (map00240)

Associated metabolites:
Magnesium; Gemcitabine (PMID 17000136, 15550676, 16041392, 17565005); Uridine 5'-diphosphate (PMID 17139284, 17016423, 10592235); Adenosine triphosphate; ADP; Uridine 5'-monophosphate; Cytidine monophosphate; CDP; dCMP; dCDP

Gene Ontology:
Biological process: nucleobase-containing small molecule interconversion
Cellular component: nucleus; cytosol
Function: phosphotransferase activity, phosphate group as acceptor; catalytic activity; binding; nucleotide kinase activity; transferase activity; atp binding; transferase activity, transferring phosphorus-containing groups; kinase activity; nucleobase, nucleoside, nucleotide kinase activity; nucleoside binding; purine nucleoside binding; adenyl nucleotide binding; adenyl ribonucleotide binding
Molecular function: phosphotransferase activity, phosphate group as acceptor; uridine kinase activity; cytidylate kinase activity; ATP binding
Process: metabolic process; nitrogen compound metabolic process; cellular nitrogen compound metabolic process; nucleobase, nucleoside, nucleotide and nucleic acid metabolic process

References:
PMID 15489334, PMID 10462544, PMID 11681623, PMID 11912132, PMID 10931946, PMID 16710414, PMID 8313870, PMID 1286669, PMID 19608861, PMID 15163660